Pathway: glycolysis
Organism: Chelativorans sp. (strain BNC1)

Class: Carbohydrate degradation

Sub-pathway: D-glyceraldehyde 3-phosphate and glycerone phosphate from D-glucose
Step 2 of 4: Glucose-6-phosphate isomerase, gene pgi (Meso_0070), UniProt Q11MA0, EC 5.3.1.9
  alpha-D-glucose 6-phosphate = beta-D-fructose 6-phosphate [RHEA:11816]
  Location: Cytoplasm
  Evidence for the pathway: by sequence model

Sub-pathway: D-glyceraldehyde 3-phosphate from glycerone phosphate
Step 1 of 1: Triosephosphate isomerase, gene tpiA (Meso_1636), UniProt Q11HU4, EC 5.3.1.1
  D-glyceraldehyde 3-phosphate = dihydroxyacetone phosphate [RHEA:18585]
  Location: Cytoplasm
  Evidence for the pathway: by sequence model

Sub-pathway: pyruvate from D-glyceraldehyde 3-phosphate
Step 2 of 5: Phosphoglycerate kinase, gene pgk (Meso_3437), UniProt Q11CR7, EC 2.7.2.3
  (2R)-3-phosphoglycerate + ATP = (2R)-3-phospho-glyceroyl phosphate + ADP [RHEA:14801]
  Location: Cytoplasm
  Evidence for the pathway: by sequence model
Step 3 of 5: 2,3-bisphosphoglycerate-dependent phosphoglycerate mutase, gene gpmA (Meso_3591), UniProt Q11CB5, EC 5.4.2.11
  (2R)-2-phosphoglycerate = (2R)-3-phosphoglycerate [RHEA:15901]
  Function: Catalyzes the interconversion of 2-phosphoglycerate and 3-phosphoglycerate.
  Evidence for the pathway: by sequence model
Step 4 of 5: Enolase, gene eno (Meso_1632), UniProt Q11HU8, EC 4.2.1.11
  (2R)-2-phosphoglycerate = phosphoenolpyruvate + H2O [RHEA:10164]
  Cofactors: Mg(2+)
  Location: Cytoplasm. Secreted. Cell surface
  Evidence for the pathway: by sequence model
